Enzyme: trimethylamine-oxide aldolase
EC 4.1.2.32
Class: Lyases > Carbon-carbon lyases > Aldehyde-lyases
Systematic name: trimethylamine-N-oxide formaldehyde-lyase (dimethylamine-forming)
Also called: trimethylamine N-oxide formaldehyde-lyase; trimethylamine N-oxide aldolase; trimethylamine N-oxide demethylase; trimethylamine-N-oxide formaldehyde-lyase

[Reaction]
- trimethylamine N-oxide = dimethylamine + formaldehyde

[Reactions in KEGG]
- Trimethylamine N-oxide <=> Dimethylamine + Formaldehyde (R02512)

[Substrates]
- trimethylamine N-oxide

[Products]
- dimethylamine; formaldehyde

[Pathways]
- Methane metabolism (map00680)
- Metabolic pathways (map01100)
- Microbial metabolism in diverse environments (map01120)

[Orthologs]
- trimethylamine-oxide aldolase (tdm, K28979)

[History]
- EC 4.1.2.32 created 1978

[References]
- Large PJ. Non-oxidative demethylation of trimethylamine N-oxide by Pseudomonas aminovorans. FEBS Lett 18:297-300 (1971) PMID:11946146
- Myers PA and Zatman LJ. The metabolism of trimethylamine N-oxide by Bacillus PM6. Biochem J 121:10P (1971) PMID:5116524
